Azathioprine (JP19/USP/INN)
KEGG drug D00238
Also called: Azasan (TN); Imuran (TN); Jayempi (TN)

Properties:
* Formula: C9H7N7O2S
* Exact mass: 277.0382
* Mol weight: 277.27

Efficacy:
* Immunosuppressant, Nucleic acid biosynthesis inhibitor

Diseases:
* Prevention of rejection in renal homotransplantation
* Rheumatoid arthritis

Class:
* Anti-inflammatory
* DG01985  Disease modifying anti-rheumatic drug (DMARD)

Classification:
* Anatomical Therapeutic Chemical (ATC) classification > L ANTINEOPLASTIC AND IMMUNOMODULATING AGENTS > L04 IMMUNOSUPPRESSANTS > L04A IMMUNOSUPPRESSANTS > L04AX Other immunosuppressants > L04AX01 Azathioprine
* USP drug classification > Antineoplastics > Antimetabolites > Azathioprine
* USP drug classification > Immunological Agents > Immunosuppressants > Antimetabolites, Purine > Azathioprine
* Therapeutic category of drugs in Japan > 3  Agents affecting metabolism > 39  Other agents affecting metabolism > 399  Miscellaneous > 3999  Others
* Drug groups > Anti-inflammatory > DG01985  Disease modifying anti-rheumatic drug (DMARD) > DG00743  Azathioprine
* Drug classes > Antirheumatic agent > DG01985  Disease modifying anti-rheumatic drug (DMARD)
* Drugs listed in the Japanese Pharmacopoeia > Chemicals
* New drug approvals in Europe [br08329.html] > European public assessment reports (EPAR) authorised medicine
* Pharmacogenomic biomarkers [br08341.html] > Polymorphisms and mutations affecting drug response

Comment:
* Azathioprine is metabolized to 6-mercaptopurine (6-MP)
* Same as: C06837
* Therapeutic category: 3999
* ATC code: L04AX01
* Chemical structure group: DG00743
* Product (DG00743): D00238<JP/US> D03033<US>

Cross-references:
* CAS: 446-86-6
* PubChem: 7847305
* ChEBI: 2948
* LigandBox: D00238
* J-GLOBAL: J2.047H
